Pathway figure: MiRNA regulation of apoptosis and autophagy in Mtb-infected macrophage
Paper: Unlocking the potential of miRNAs in detecting pulmonary tuberculosis: prospects and pitfalls. Rakesh Arya, et al. Expert Rev Mol Med. 2024;26(NA). PMC11629464, F1
Automatic matches of the figure's words to Homo sapiens gene names (unchecked): TLR4, CD14, TIRAP, MYD88, SOCS1, IRAK4, AKT1, IRAK1, BAD, STAT1, TRAF6, RHEB, FOXO1, FOXO3, TAB1, TAB2, BCL6, BID, BAX, TFEB, MTOR, IFNG, TNF

Caption: Schematic representation of miRNA regulation of apoptosis and autophagy in Mtb-infected macrophage. MiR-155 and miR-223 are potential regulators of apoptosis and autophagy in M. tuberculosis. During Mtb infection, acyl carrier protein (AcpM; Rv2244) of Mtb promotes the expression of miR-155, which targets SH2 domain-containing inositol 5-phosphatase-1 (SHIP1) to activate the Akt1/mTOR pathway. The activated Akt1/mTOR signalling pathway inhibits the nuclear translocation of transcription factor EB (TFEB) and reduces the expression of autophagy and lysosomal genes, which is likely to induce antimicrobial defence and improves intracellular mycobacterial survival by inhibiting phagosome–lysosome fusion in macrophages (Ref. 133). MiR-155 can abolish expression of SHIP1, leading to activation of phosphatidylinositol 3-kinase (PI3 K) signalling-mediated inhibition of pro-apoptotic factors including Bad, FOXO-1 and FOXO-3. In addition, miR-155 and miR-223 can also directly target and suppress the expression of FOXO-3 which is not able to induce a variety of apoptotic stimuli and reducing the release of cytochrome c from mitochondria, which in turn inhibits a series of downstream biochemical reactions, mediates caspase inactivation and downregulate the apoptotic process (Ref. 134). MiR-155 is induced by TLR activation which inhibits suppressor of cytokine signaling-1 (SOCS1) and activate signal transducer and activator of transcription-1 (STAT1) to induce the production of pro-inflammatory cytokines such as IL-6, IL-1β and TNF-α (Refs 16, 135). miR-155 and miR-223 also inhibit IL-6 expression which in turn inhibits IFN-γ inducted autophagy in M. tuberculosis-infected macrophages (Refs 136, 137). MiR-155 also inhibits TAB2 which can abrogate the activation of NFκB to induce the activation of autophagy-related genes. Inhibition of TAB2 y miR-155 also leads to the suppression of JNK pathway-related proteins to regulate innate immune responses in macrophages (Refs 16, 137). MiR-155 also targets Ras homologue enriched in brain (Rheb) and mediates the positive regulation of autophagy during Mtb infection (Ref. 63). Adapted from references (Refs 16, 63, 133, 134, 135, 136, 137)
